Automatic matches of the figure's words to Homo sapiens gene names (unchecked): IGF1, IL6, AR

Caption: Proposed pathways by which prostate cancer cells activate AR signaling, including variants (AR-Vs), and thus acquire resistance to AR-directed therapy. Pathway 1 denotes resistance that has occurred by an increase in AR-FL expression along with association to persistence of intratumoral androgens. The intratumoral androgens may be derived from incomplete suppression of androgen production from the testes, conversion of adrenal androgens to dihydrotestosterone in the prostate, or intratumoral production of androgens [-]. Pathway 2 indicates the AR-FL receptor can also exhibit enhanced transactivation due to an increase in AR co-activators []. Pathway 3 indicates that non-androgen ligands may also enhance activation of the AR-FL receptor (IL-6, IGF-I) []. Pathway 4 indicates mutations that develop in the LBD of the AR. In the case of LNCaP cells mutations can result in a promiscuous receptor or resistance to AR targeting agents including enzalutamide, ARN509, bicalutamide, and flutamide []. Pathway 5 shows that resistance to enzalutamide and ARN509 may develop by upregulation of the glucocorticoid receptor, which in turn activates a similar but distinct pattern of AR genes that stimulate tumor growth in response to glucocorticoid ligands []. Pathway 6 demonstrates the observation that neuroendocrine-like cancers arise more frequently following treatment with the newer anti-AR therapies []. Finally, in pathway 7 we note the development of constitutively active AR-Vs that are the basis of this review.
Paper: The link between androgen receptor splice variants and castration resistant prostate cancer. Cynthia C. T. Sprenger, et al. Horm Cancer. ;5(4):207-217. PMC4308035, F1
Pathway figure: Proposed pathways by which prostate cancer cells activate AR signaling, including variants (AR-Vs), and thus acquire resistance to AR-directed therapy
